# ycaI-msbA-lpxK-ycaQ

Organism: Escherichia coli K-12 MG1655
Source: RegulonDB 14.5
Location: 964320-970621, forward strand
Promoter sequences: the transcription start is the capital letter

Genes in order:
1. ycaI (b0913): metallo-β-lactamase superfamily inner membrane protein YcaI
2. msbA (b0914): ATP-binding lipopolysaccharide transport protein
3. lpxK (b0915): tetraacyldisaccharide 4'-kinase
4. ycaQ (b0916): interstrand DNA crosslink repair glycosylase

Transcription units:
- ycaI, msbA, lpxK, ycaQ. Weak evidence.
